Dihydrofolate reductase (DFR1, YOR236W, UniProt P07807)

Organism: Saccharomyces cerevisiae S288C
EC: 1.5.1.3
General function: Involved in dihydrofolate reductase activity
Specific function: Key enzyme in folate metabolism. Catalyzes an essential reaction for de novo glycine and purine synthesis, and for DNA precursor synthesis

Reactions
7,8-dihydrofolate monoglutamate + hydron + NADPH => NADP + Tetrahydrofolic acid
Dihydrofolic acid + NADP => Folic acid + NADPH + hydron
Dihydrofolic acid + NADPH + hydron => Tetrahydrofolic acid + NADP
Folic acid + NADPH + hydron => Tetrahydrofolic acid + NADP
NADPH + hydron + Dihydrofolic acid => NADP + 5,6,7,8-Tetrahydrofolic acid

Pathways
tetrahydrofolate biosynthesis (PW002417); Folate biosynthesis (ec00790); One carbon pool by folate (ec00670)

Metabolites
Dihydrofolic acid; Tetrahydrofolic acid; NADPH; NADP; 5,6,7,8-Tetrahydrofolic acid; hydron; Folic acid; 7,8-dihydrofolate monoglutamate

Gene Ontology
Function: binding; nucleotide binding; oxidoreductase activity; catalytic activity; NADP or NADPH binding; oxidoreductase activity, acting on the CH-NH group of donors; oxidoreductase activity, acting on the CH-NH group of donors, NAD or NADP as acceptor; dihydrofolate reductase activity
Process: nucleotide metabolic process; glycine biosynthetic process; cellular metabolic process; cellular amino acid and derivative metabolic process; cellular amino acid metabolic process; oxidation reduction; serine family amino acid metabolic process; metabolic process; glycine metabolic process; nitrogen compound metabolic process; cellular nitrogen compound metabolic process; nucleobase, nucleoside, nucleotide and nucleic acid metabolic process; nucleobase, nucleoside and nucleotide metabolic process; nucleoside phosphate metabolic process; nucleotide biosynthetic process

References
PMID 2827121, PMID 2838385, PMID 8972580, PMID 9169874, PMID 2838386, PMID 14562106